MNXR121879: reaction in the MetaNetX namespace

Reaction: citrate (MNXM1107752) + N-(3-aminopropyl)-N-hydroxyacetamide (MNXM12417) + ATP (MNXM3) = diphosphate (MNXM11) + AMP (MNXM728294) + (citryl)-N-(3-aminopropyl)-N-hydroxyacetamide (MNXM818912)
Mass and charge balanced.
Compounds:
- citrate (MNXM1107752; chebi:16947), C6H5O7, charge -3, SMILES O=C([O-])CC(O)(CC(=O)[O-])C(=O)[O-]
- N-(3-aminopropyl)-N-hydroxyacetamide (MNXM12417; chebi:74403), C5H12N2O2, charge 0, SMILES CC(=O)N(O)CCCN
- ATP (MNXM3; chebi:30616), C10H12N5O13P3, charge -4, SMILES NC1=NC=NC2=C1N=CN2[C@@H]1O[C@H](COP(=O)([O-])OP(=O)([O-])OP(=O)([O-])[O-])[C@@H](O)[C@H]1O
- diphosphate (MNXM11; chebi:33019), HO7P2, charge -3, SMILES [H]OP(=O)([O-])OP(=O)([O-])[O-]
- AMP (MNXM728294; chebi:456215), C10H12N5O7P, charge -2, SMILES NC1=NC=NC2=C1N=CN2[C@@H]1O[C@H](COP(=O)([O-])[O-])[C@@H](O)[C@H]1O
- (citryl)-N-(3-aminopropyl)-N-hydroxyacetamide (MNXM818912; metacycM:CPD-21028), C11H16N2O8, charge -2, SMILES CC(=O)N(O)CCCNC(=O)CC(O)(CC(=O)[O-])C(=O)[O-]
EC numbers: 6.3.2

The same reaction in each source database:
- MetaCyc RXN-684: N-(3-aminopropyl)-N-hydroxyacetamide + citrate + ATP => (citryl)-N-(3-aminopropyl)-N-hydroxyacetamide + AMP + diphosphate + H+
- ModelSEED rxn41215: ATP + Citrate + N4-acetyl-N4-hydroxy-1-aminopropane = PPi + AMP + 2 H+ + (citryl)-N-(3-aminopropyl)-N-hydroxyacetamide
